MNXR163341: Palmitoyl Coenzyme A:Oxygen 2-Oxidoreductase

Reaction: (2E)-hexadecenoyl-CoA (MNXM1104633) + ubiquinol-10 (MNXM1108515) = hexadecanoyl-CoA (MNXM1106160) + ubiquinone-10 (MNXM1364539)
Mass and charge balanced.
Compounds:
- (2E)-hexadecenoyl-CoA (MNXM1104633; chebi:61526), C37H60N7O17P3S, charge -4, SMILES CCCCCCCCCCCCC/C=C/C(=O)SCCNC(=O)CCNC(=O)[C@H](O)C(C)(C)COP(=O)([O-])OP(=O)([O-])OC[C@H]1O[C@@H](N2C=NC3=C2N=CN=C3N)[C@H](O)[C@@H]1OP(=O)([O-])[O-]
- ubiquinol-10 (MNXM1108515; chebi:64183), C59H92O4, charge 0, SMILES COC1=C(O)C(C)=C(C/C=C(\C)CC/C=C(\C)CC/C=C(\C)CC/C=C(\C)CC/C=C(\C)CC/C=C(\C)CC/C=C(\C)CC/C=C(\C)CC/C=C(\C)CCC=C(C)C)C(O)=C1OC
- hexadecanoyl-CoA (MNXM1106160; chebi:57379), C37H62N7O17P3S, charge -4, SMILES CCCCCCCCCCCCCCCC(=O)SCCNC(=O)CCNC(=O)[C@H](O)C(C)(C)COP(=O)([O-])OP(=O)([O-])OC[C@H]1O[C@@H](N2C=NC3=C2N=CN=C3N)[C@H](O)[C@@H]1OP(=O)([O-])[O-]
- ubiquinone-10 (MNXM1364539; chebi:46245), C59H90O4, charge 0, SMILES COC1=C(OC)C(=O)C(C/C=C(\C)CC/C=C(\C)CC/C=C(\C)CC/C=C(\C)CC/C=C(\C)CC/C=C(\C)CC/C=C(\C)CC/C=C(\C)CC/C=C(\C)CCC=C(C)C)=C(C)C1=O

The same reaction in each source database:
- BiGG r0310 (Palmitoyl Coenzyme A:Oxygen 2-Oxidoreductase): Trans-Hexadec-2-enoyl-CoA + Ubiquinol-10 = Palmitoyl-CoA (n-C16:0CoA) + Ubiquinone-10
- VMH r0310: Palmitoyl-CoA (n-C16:0CoA) + ubiquinone-10 => trans-Hexadec-2-enoyl-CoA + Ubiquinol-10
